ABC-type sulfate transporter
Rhea reaction RHEA:10192

Enzyme classification: EC 7.3.2.3, ABC-type sulfate transporter
Equation: sulfate(out) + ATP + H2O = sulfate(in) + ADP + phosphate + H(+)
Left side:
- sulfate (outside): CHEBI:16189; formula O4S, charge -2; SMILES O=S(=O)([O-])[O-]
- ATP [ATP(4−)]: CHEBI:30616; formula C10H12N5O13P3, charge -4; SMILES Nc1ncnc2c1ncn2[C@@H]1O[C@H](COP(=O)([O-])OP(=O)([O-])OP(=O)([O-])[O-])[C@@H](O)[C@H]1O
- H2O [water]: CHEBI:15377; formula H2O, charge 0; SMILES O
Right side:
- sulfate (inside): CHEBI:16189; formula O4S, charge -2; SMILES O=S(=O)([O-])[O-]
- ADP [ADP(3−)]: CHEBI:456216; formula C10H12N5O10P2, charge -3; SMILES Nc1ncnc2c1ncn2[C@@H]1O[C@H](COP(=O)([O-])OP(=O)([O-])[O-])[C@@H](O)[C@H]1O
- phosphate [hydrogenphosphate]: CHEBI:43474; formula HO4P, charge -2; SMILES O=P([O-])([O-])O
- H(+) [hydron]: CHEBI:15378; formula H, charge 1; SMILES [H+]
Reaction SMILES (left to right): O=S(=O)([O-])[O-].NC1=NC=NC2=C1N=CN2[C@@H]1O[C@H](COP(=O)([O-])OP(=O)([O-])OP(=O)([O-])[O-])[C@@H](O)[C@H]1O.[H]O[H]>>O=S(=O)([O-])[O-].NC1=NC=NC2=C1N=CN2[C@@H]1O[C@H](COP(=O)([O-])OP(=O)([O-])[O-])[C@@H](O)[C@H]1O.O=P([O-])([O-])O.[H+]
Status: approved, transport across a membrane, chemically balanced.
Gene Ontology function: GO:0015419 ABC-type sulfate transporter activity
Cross-references: EcoCyc ABC-70-RXN; MetaCyc ABC-70-RXN

Enzymes curated in Swiss-Prot (68 proteins, 64 organisms):
- Acinetobacter baylyi (strain ATCC 33305 / BD413 / ADP1): cysA, Sulfate/thiosulfate import ATP-binding protein CysA (Q6F9A8; by sequence model)
- Agrobacterium fabrum (strain C58 / ATCC 33970) (Agrobacterium tumefaciens (strain C58)): cysA2, Sulfate/thiosulfate import ATP-binding protein CysA 2 (Q8UA73; by sequence model); cysA1, Sulfate/thiosulfate import ATP-binding protein CysA 1 (Q8UH62; by sequence model)
- Anthoceros angustus (Hornwort) (Anthoceros formosae): cysA, Sulfate/thiosulfate import ATP-binding protein CysA (Q85A69; by sequence model)
- Bacillus cereus (strain ATCC 10987 / NRS 248): cysA, Sulfate/thiosulfate import ATP-binding protein CysA (O31339; by sequence model)
- Bacillus cereus (strain ATCC 14579 / DSM 31 / CCUG 7414 / JCM 2152 / NBRC 15305 / NCIMB 9373 / NCTC 2599 / NRRL B-3711): cysA, Sulfate/thiosulfate import ATP-binding protein CysA (Q81GU1; by sequence model)
- Bacillus subtilis (strain 168): skfE, SkfA peptide export ATP-binding protein SkfE (O31427; curator inference)
- Bordetella bronchiseptica (strain ATCC BAA-588 / NCTC 13252 / RB50) (Alcaligenes bronchisepticus): cysA, Sulfate/thiosulfate import ATP-binding protein CysA (Q7WGW1; by sequence model)
- Bordetella parapertussis (strain 12822 / ATCC BAA-587 / NCTC 13253): cysA, Sulfate/thiosulfate import ATP-binding protein CysA (Q7W9U5; by sequence model)
- Bordetella pertussis (strain Tohama I / ATCC BAA-589 / NCTC 13251): cysA, Sulfate/thiosulfate import ATP-binding protein CysA (Q7VZE5; by sequence model)
- Bradyrhizobium diazoefficiens (strain JCM 10833 / BCRC 13528 / IAM 13628 / NBRC 14792 / USDA 110): cysA, Sulfate/thiosulfate import ATP-binding protein CysA (Q89UD2; by sequence model)
- Brucella melitensis biotype 1 (strain ATCC 23456 / CCUG 17765 / NCTC 10094 / 16M): cysA, Sulfate/thiosulfate import ATP-binding protein CysA (P63353; by sequence model)
- Brucella suis biovar 1 (strain 1330): cysA, Sulfate/thiosulfate import ATP-binding protein CysA (P63354; by sequence model)
- Burkholderia cepacia (Pseudomonas cepacia): cysA, Sulfate/thiosulfate import ATP-binding protein CysA (Q93DX8; by sequence model)
- Burkholderia mallei (strain ATCC 23344): cysA, Sulfate/thiosulfate import ATP-binding protein CysA (Q62K82; by sequence model)
- Burkholderia pseudomallei (strain K96243): cysA, Sulfate/thiosulfate import ATP-binding protein CysA (Q63TY1; by sequence model)
- Caulobacter vibrioides (strain ATCC 19089 / CIP 103742 / CB 15) (Caulobacter crescentus): cysA, Sulfate/thiosulfate import ATP-binding protein CysA (Q9A7X1; by sequence model)
- Chlorella vulgaris (Green alga): cysA, Probable sulfate/thiosulfate import ATP-binding protein CysA (P56344; by sequence model)
- Chromobacterium violaceum (strain ATCC 12472 / DSM 30191 / JCM 1249 / CCUG 213 / NBRC 12614 / NCIMB 9131 / NCTC 9757 / MK): cysA2, Sulfate/thiosulfate import ATP-binding protein CysA 2 (Q7NWX3; by sequence model); cysA1, Sulfate/thiosulfate import ATP-binding protein CysA 1 (Q7NX01; by sequence model)
- Cucumis sativus (Cucumber): CYSA, Sulfate/thiosulfate import ATP-binding protein cysA (Q9G4F5; curator inference)
- Escherichia coli (strain K12): cysA, Sulfate/thiosulfate import ATP-binding protein CysA (P16676; by sequence model)
- Escherichia coli O157:H7: cysA, Sulfate/thiosulfate import ATP-binding protein CysA (Q8XBJ8; by sequence model)
- Escherichia coli O6:H1 (strain CFT073 / ATCC 700928 / UPEC): cysA, Sulfate/thiosulfate import ATP-binding protein CysA (Q8FFB3; by sequence model)
- Gloeobacter violaceus (strain ATCC 29082 / PCC 7421): cysA, Sulfate/thiosulfate import ATP-binding protein CysA (Q7NIW1; by sequence model)
- Halalkalibacterium halodurans (strain ATCC BAA-125 / DSM 18197 / FERM 7344 / JCM 9153 / C-125) (Bacillus halodurans): cysA, Sulfate/thiosulfate import ATP-binding protein CysA (Q9K876; by sequence model)
- Leptospira interrogans serogroup Icterohaemorrhagiae serovar Lai (strain 56601): cysA, Sulfate/thiosulfate import ATP-binding protein CysA (Q8F6Z1; by sequence model)
- Leptospira interrogans serogroup Icterohaemorrhagiae serovar copenhageni (strain Fiocruz L1-130): cysA, Sulfate/thiosulfate import ATP-binding protein CysA (Q72PE5; by sequence model)
- Mannheimia succiniciproducens (strain KCTC 0769BP / MBEL55E): cysA, Sulfate/thiosulfate import ATP-binding protein CysA (Q65T42; by sequence model)
- Marchantia polymorpha (Common liverwort) (Marchantia aquatica): cysA, Sulfate/thiosulfate import ATP-binding protein CysA (P10091; by sequence model)
- Mesorhizobium japonicum (strain LMG 29417 / CECT 9101 / MAFF 303099) (Mesorhizobium loti (strain MAFF 303099)): cysA, Sulfate/thiosulfate import ATP-binding protein CysA (Q98K23; by sequence model)
- Mesostigma viride (Green alga): cysA, Sulfate/thiosulfate import ATP-binding protein CysA (Q9MUN1; by sequence model)
- Methylococcus capsulatus (strain ATCC 33009 / NCIMB 11132 / Bath): cysA, Sulfate/thiosulfate import ATP-binding protein CysA (Q609Q1; by sequence model)
- Mycobacterium bovis (strain ATCC BAA-935 / AF2122/97): cysA, Sulfate/thiosulfate import ATP-binding protein CysA (P0A4W3; by sequence model)
- Mycobacterium tuberculosis (strain ATCC 25618 / H37Rv): cysA, Sulfate/thiosulfate import ATP-binding protein CysA (P9WQM1; by sequence model)
- Mycobacterium tuberculosis (strain CDC 1551 / Oshkosh): cysA, Sulfate/thiosulfate import ATP-binding protein CysA (P9WQM0; by sequence model)
- Mycolicibacterium paratuberculosis (strain ATCC BAA-968 / K-10) (Mycobacterium paratuberculosis): cysA, Sulfate/thiosulfate import ATP-binding protein CysA (Q73XU8; by sequence model)
- Neisseria meningitidis serogroup A / serotype 4A (strain DSM 15465 / Z2491): cysA, Sulfate/thiosulfate import ATP-binding protein CysA (Q9JUX4; by sequence model)
- Neisseria meningitidis serogroup B (strain ATCC BAA-335 / MC58): cysA, Sulfate/thiosulfate import ATP-binding protein CysA (Q9JZW0; by sequence model)
- Nephroselmis olivacea (Green alga): cysA, Sulfate/thiosulfate import ATP-binding protein CysA (Q9TKX3; by sequence model)
- Nitrosomonas europaea (strain ATCC 19718 / CIP 103999 / KCTC 2705 / NBRC 14298): cysA, Sulfate/thiosulfate import ATP-binding protein CysA (Q82WT5; by sequence model)
- Nocardia farcinica (strain IFM 10152): cysA, Sulfate/thiosulfate import ATP-binding protein CysA (Q5YZY9; by sequence model)
- Nostoc sp. (strain PCC 7120 / SAG 25.82 / UTEX 2576): cysA, Sulfate/thiosulfate import ATP-binding protein CysA (Q8Z0H0; by sequence model)
- Pectobacterium atrosepticum (strain SCRI 1043 / ATCC BAA-672) (Erwinia carotovora subsp. atroseptica): cysA, Sulfate/thiosulfate import ATP-binding protein CysA (Q6D201; by sequence model)
- Photorhabdus laumondii subsp. laumondii (strain DSM 15139 / CIP 105565 / TT01) (Photorhabdus luminescens subsp. laumondii): cysA, Sulfate/thiosulfate import ATP-binding protein CysA (Q7N6Z2; by sequence model)
- Pseudomonas aeruginosa (strain ATCC 15692 / DSM 22644 / CIP 104116 / JCM 14847 / LMG 12228 / 1C / PRS 101 / PAO1): cysA, Sulfate/thiosulfate import ATP-binding protein CysA (Q9I6L0; by sequence model)
- Pseudomonas putida (strain ATCC 47054 / DSM 6125 / CFBP 8728 / NCIMB 11950 / KT2440): cysA, Sulfate/thiosulfate import ATP-binding protein CysA (Q88CL2; by sequence model)
- Pseudomonas syringae pv. tomato (strain ATCC BAA-871 / DC3000): cysA, Sulfate/thiosulfate import ATP-binding protein CysA (Q88AS5; by sequence model)
- Ralstonia nicotianae (strain ATCC BAA-1114 / GMI1000) (Ralstonia solanacearum): cysA, Sulfate/thiosulfate import ATP-binding protein CysA (Q8XZP8; by sequence model)
- Rhizobium meliloti (strain 1021) (Ensifer meliloti) (Sinorhizobium meliloti): cysA2, Sulfate/thiosulfate import ATP-binding protein CysA 2 (Q92VJ2; by sequence model); cysA1, Sulfate/thiosulfate import ATP-binding protein CysA 1 (Q92XW1; by sequence model)
- Rhodopseudomonas palustris (strain ATCC BAA-98 / CGA009): cysA, Sulfate/thiosulfate import ATP-binding protein CysA (Q6NBT1; by sequence model)
- Salmonella typhi: cysA, Sulfate/thiosulfate import ATP-binding protein CysA (Q8Z4V6; by sequence model)
- Salmonella typhimurium (strain LT2 / SGSC1412 / ATCC 700720): cysA, Sulfate/thiosulfate import ATP-binding protein CysA (P40860; by sequence model)
- Shewanella oneidensis (strain ATCC 700550 / JCM 31522 / CIP 106686 / LMG 19005 / NCIMB 14063 / MR-1): cysA2, Sulfate/thiosulfate import ATP-binding protein CysA 2 (Q8E8K8; by sequence model); cysA1, Sulfate/thiosulfate import ATP-binding protein CysA 1 (Q8EBC3; by sequence model)
- Shigella flexneri: cysA, Sulfate/thiosulfate import ATP-binding protein CysA (Q7UC29; by sequence model)
- Synechococcus elongatus (strain ATCC 33912 / PCC 7942 / FACHB-805) (Anacystis nidulans R2): cysA, Sulfate/thiosulfate import ATP-binding protein CysA (P14788; by sequence model)
- Synechocystis sp. (strain ATCC 27184 / PCC 6803 / Kazusa): cysA, Sulfate/thiosulfate import ATP-binding protein CysA (P74548; by sequence model)
- Thermosynechococcus vestitus (strain NIES-2133 / IAM M-273 / BP-1): cysA, Sulfate/thiosulfate import ATP-binding protein CysA (Q8DIA0; by sequence model)
- Vibrio cholerae serotype O1 (strain ATCC 39315 / El Tor Inaba N16961): cysA, Sulfate/thiosulfate import ATP-binding protein CysA (Q9KUI0; by sequence model)
- Vibrio vulnificus (strain CMCP6): cysA, Sulfate/thiosulfate import ATP-binding protein CysA (Q8D653; by sequence model)
- Xanthomonas campestris pv. campestris (strain ATCC 33913 / DSM 3586 / NCPPB 528 / LMG 568 / P 25): cysA, Sulfate/thiosulfate import ATP-binding protein CysA (Q8PC11; by sequence model)
- Xanthomonas citri pv. citri (strain 306): cysA, Sulfate/thiosulfate import ATP-binding protein CysA (Q8PNN4; by sequence model)
- Xylella fastidiosa (strain 9a5c): cysA, Sulfate/thiosulfate import ATP-binding protein CysA (Q9PDN2; by sequence model)
- Xylella fastidiosa (strain Temecula1 / ATCC 700964): cysA, Sulfate/thiosulfate import ATP-binding protein CysA (Q87DT9; by sequence model)
- Yersinia pestis: cysA, Sulfate/thiosulfate import ATP-binding protein CysA (Q8D0W8; by sequence model)
- Yersinia pseudotuberculosis serotype I (strain IP32953): cysA, Sulfate/thiosulfate import ATP-binding protein CysA (Q668K6; by sequence model)

Literature: PMID:7608089
